6-oxohexanoate dehydrogenase
Rhea reaction RHEA:13397

Enzyme classification: EC 1.2.1.63, 6-oxohexanoate dehydrogenase
Equation: 6-oxohexanoate + NADP(+) + H2O = hexanedioate + NADPH + 2 H(+)
Left side:
- 6-oxohexanoate: CHEBI:18322; formula C6H9O3, charge -1; SMILES O=CCCCCC(=O)[O-]
- NADP(+) [NADP(3−)]: CHEBI:58349; formula C21H25N7O17P3, charge -3; SMILES NC(=O)c1ccc[n+]([C@@H]2O[C@H](COP(=O)([O-])OP(=O)([O-])OC[C@H]3O[C@@H](n4cnc5c(N)ncnc54)[C@H](OP(=O)([O-])[O-])[C@@H]3O)[C@@H](O)[C@H]2O)c1
- H2O [water]: CHEBI:15377; formula H2O, charge 0; SMILES O
Right side:
- hexanedioate [adipate(2−)]: CHEBI:17128; formula C6H8O4, charge -2; SMILES O=C([O-])CCCCC(=O)[O-]
- NADPH [NADPH(4−)]: CHEBI:57783; formula C21H26N7O17P3, charge -4; SMILES NC(=O)C1=CN([C@@H]2O[C@H](COP(=O)([O-])OP(=O)([O-])OC[C@H]3O[C@@H](n4cnc5c(N)ncnc54)[C@H](OP(=O)([O-])[O-])[C@@H]3O)[C@@H](O)[C@H]2O)C=CC1
- 2 x H(+) [hydron]: CHEBI:15378; formula H, charge 1; SMILES [H+]
Reaction SMILES (left to right): O=CCCCCC(=O)[O-].NC(=O)C1=CC=C[N+]([C@@H]2O[C@H](COP(=O)([O-])OP(=O)([O-])OC[C@H]3O[C@@H](N4C=NC5=C4N=CN=C5N)[C@H](OP(=O)([O-])[O-])[C@@H]3O)[C@@H](O)[C@H]2O)=C1.[H]O[H]>>O=C([O-])CCCCC(=O)[O-].NC(=O)C1=CN([C@@H]2O[C@H](COP(=O)([O-])OP(=O)([O-])OC[C@H]3O[C@@H](N4C=NC5=C4N=CN=C5N)[C@H](OP(=O)([O-])[O-])[C@@H]3O)[C@@H](O)[C@H]2O)C=CC1.[H+].[H+]
Status: approved, chemically balanced.
Gene Ontology function: GO:0018483 6-oxohexanoate dehydrogenase (NADP+) activity
Cross-references: MetaCyc 6-OXOHEXANOATE-OXIDATION-RXN; KEGG R05099
Specific form of: an aldehyde + NADP(+) + H2O = a carboxylate + NADPH + 2 H(+) (RHEA:11888)

Enzymes curated in Swiss-Prot (2 proteins, 2 organisms):
- Acinetobacter johnsonii: chnE, 6-oxohexanoate dehydrogenase (Q9R2F4; physiological direction left-to-right; experimental; PMID:10543838)
- Acinetobacter sp. (strain SE19): chnE, 6-oxohexanoate dehydrogenase (Q9F7E3; physiological direction left-to-right; by similarity)

Literature: PMID:10940013, PMID:10543838, PMID:856571, PMID:1261, PMID:29188330
